# MORN repeat-containing protein 3
KEGG ortholog K28923
Symbol: MORN3

[Genes in model organisms]
- Homo sapiens (human): MORN3
- Drosophila melanogaster (fruit fly): CG14490, CG30429
